Signalling family: Interleukin
Organism: Mus musculus
Source: Baccin 2020

Ligand -> receptor pairs (+ joins subunits):
1. Il15 -> Il15ra (secreted ligand; curators' verdict: correct; PMID 15265897, 7641685, 16284400)
2. Il15 -> Il2rb (secreted ligand; curators' verdict: correct; PMID 15265897, 8026467, 9176231)
3. Il15 -> Il2rg (secreted ligand; curators' verdict: correct; PMID 1526589, 78568232)
4. Il16 -> Cd4 (secreted ligand; curators' verdict: correct; PMID 1851800, 7910967)
5. Il18 -> Il18r1 (secreted ligand; curators' verdict: correct; PMID 9325300)
6. Il18 -> Il18rap (secreted ligand; curators' verdict: correct; PMID 9792649)
7. Il1b -> Il1r1 (secreted ligand; curators' verdict: correct; PMID 62193, 9820540, 9062193)
8. Il1b -> Il1r2 (secreted ligand; curators' verdict: correct; PMID 8332913, 7878046)
9. Il1b -> Il1rap (secreted ligand; curators' verdict: correct; PMID 9820540)
10. Il1rn -> Il1r1 (secreted ligand; curators' verdict: correct; PMID 11641511, 9062194)
11. Il1rn -> Il1r2 (secreted ligand; curators' verdict: correct; PMID 1834644)
12. Il2 -> Il2ra (secreted ligand; curators' verdict: correct; PMID 15265897, 1993646)
13. Il2 -> Il2rb (secreted ligand; curators' verdict: correct; PMID 15265897, 11035066, 8049354)
14. Il2 -> Il2rg (secreted ligand; curators' verdict: correct; PMID 15265897, 10662798, 8049354)
15. Il33 -> Il1rl1 (secreted ligand; curators' verdict: correct; PMID 29247993)
16. Il34 -> Csf1r (secreted ligand; curators' verdict: correct; PMID 30205037)
17. Il6 -> Il6ra (secreted ligand; curators' verdict: correct; PMID 3136546, 14557255, 12829785)
18. Il6 -> Il6st (secreted ligand; curators' verdict: correct; PMID 8293462, 3136546, 14557255)
19. Il7 -> Il2rg (secreted ligand; curators' verdict: correct; PMID 7522165, 11858939, 9010926)
20. Il7 -> Il7r (secreted ligand; curators' verdict: correct; PMID 7522165, 11858939, 10390077)
21. Il12a -> Cd28 (secreted ligand; curators' verdict: incorrect; PMID 7516408)
22. Il15 -> Il2ra (secreted ligand; curators' verdict: incorrect)
23. Il1b -> Adrb2 (secreted ligand; curators' verdict: incorrect; PMID 11238007)
24. Il2 -> Cd53 (secreted ligand; curators' verdict: incorrect; PMID 7963560)
25. Il2ra -> Icam1 (membrane ligand; curators' verdict: incorrect)
26. Il2rg -> Icam1 (membrane ligand; curators' verdict: incorrect)
27. Il16 -> Kcnj10 (secreted ligand; curators' verdict: irrelevant; PMID 10479680)
28. Il10 -> Il10ra (secreted ligand; curators' verdict: not expressed; PMID 12974481, 11485736, 8248239, 8897595, 11717514, 10231374, 7759550)
29. Il10 -> Il10rb (secreted ligand; curators' verdict: not expressed; PMID 12974481, 11485736, 9312047)
30. Il11 -> Il11ra1 (secreted ligand; curators' verdict: not expressed; PMID 10948192, 7670098, 10504396)
31. Il11 -> Il6st (secreted ligand; curators' verdict: not expressed; PMID 10948192)
32. Il12a -> Il12rb1 (secreted ligand; curators' verdict: not expressed; PMID 11086056)
33. Il12a -> Il12rb2 (secreted ligand; curators' verdict: not expressed)
34. Il12b -> Il12rb1 (secreted ligand; curators' verdict: not expressed; PMID 7843232, 7527811)
35. Il12b -> Il12rb2 (secreted ligand; curators' verdict: not expressed)
36. Il12b -> Il23r (secreted ligand; curators' verdict: not expressed)
37. Il13 -> Il13ra1 (secreted ligand; curators' verdict: not expressed)
38. Il13 -> Il13ra2 (secreted ligand; curators' verdict: not expressed)
39. Il13 -> Il2rg (secreted ligand; curators' verdict: not expressed)
40. Il13 -> Il4ra (secreted ligand; curators' verdict: not expressed)
41. Il16 -> Grin2c (secreted ligand; curators' verdict: not expressed; PMID 10479680)
42. Il16 -> Grin2d (secreted ligand; curators' verdict: not expressed; PMID 10479680)
43. Il16 -> Kcna3 (secreted ligand; curators' verdict: not expressed; PMID 10479680)
44. Il16 -> Kcnd1 (secreted ligand; curators' verdict: not expressed; PMID 10479680)
45. Il16 -> Kcnd2 (secreted ligand; curators' verdict: not expressed; PMID 10479680)
46. Il16 -> Kcnj15 (secreted ligand; curators' verdict: not expressed; PMID 10479680)
47. Il16 -> Kcnj4 (secreted ligand; curators' verdict: not expressed; PMID 10479680)
48. Il17a -> Il17ra (secreted ligand; curators' verdict: not expressed)
49. Il17a -> Il17rc (secreted ligand; curators' verdict: not expressed)
50. Il17b -> Il17rb (secreted ligand; curators' verdict: not expressed)
51. Il17f -> Il17ra (secreted ligand; curators' verdict: not expressed)
52. Il18 -> Il1rapl1 (secreted ligand; curators' verdict: not expressed; PMID 9325300)
53. Il18 -> Il1rl2 (secreted ligand; curators' verdict: not expressed; PMID 9325300)
54. Il19 -> Il20ra (secreted ligand; curators' verdict: not expressed)
55. Il19 -> Il20rb (secreted ligand; curators' verdict: not expressed; PMID 12974481)
56. Il1a -> Il1r1 (secreted ligand; curators' verdict: not expressed)
57. Il1a -> Il1r2 (secreted ligand; curators' verdict: not expressed)
58. Il1a -> Il1rap (secreted ligand; curators' verdict: not expressed; PMID 9820540)
59. Il1f10 -> Il1r1 (secreted ligand; curators' verdict: not expressed; PMID 11278614)
60. Il2 -> Ngfr (secreted ligand; curators' verdict: not expressed; PMID 1316918)
61. Il20 -> Il20ra (secreted ligand; curators' verdict: not expressed; PMID 12974481, 11163236, 12351624, 14580208)
62. Il20 -> Il20rb (secreted ligand; curators' verdict: not expressed; PMID 12974481, 11163236, 12351624, 14580208)
63. Il20 -> Il22ra1 (secreted ligand; curators' verdict: not expressed; PMID 12974481)
64. Il21 -> Il21r (secreted ligand; curators' verdict: not expressed)
65. Il21 -> Il2rg (secreted ligand; curators' verdict: not expressed; PMID 11418623)
66. Il22 -> Il10ra (secreted ligand; curators' verdict: not expressed; PMID 58985)
67. Il22 -> Il10rb (secreted ligand; curators' verdict: not expressed; PMID 10875937)
68. Il22 -> Il22ra1 (secreted ligand; curators' verdict: not expressed)
69. Il22 -> Il22ra2 (secreted ligand; curators' verdict: not expressed)
70. Il23a -> Il12rb1 (secreted ligand; curators' verdict: not expressed; PMID 12023369, 11114383, 12671732)
71. Il23a -> Il23r (secreted ligand; curators' verdict: not expressed)
72. Il24 -> Il20ra (secreted ligand; curators' verdict: not expressed)
73. Il24 -> Il20rb (secreted ligand; curators' verdict: not expressed; PMID 12974481)
74. Il24 -> Il22ra1 (secreted ligand; curators' verdict: not expressed; PMID 12974481)
75. Il25 -> Il17rb (secreted ligand; curators' verdict: not expressed)
76. Il27 -> Il27ra (secreted ligand; curators' verdict: not expressed; PMID 12121660)
77. Il3 -> Csf2rb2 (secreted ligand; curators' verdict: not expressed)
78. Il3 -> Il3ra (secreted ligand; curators' verdict: not expressed; PMID 11700046, 9278420, 8649415)
79. Il31 -> Il31ra (secreted ligand; curators' verdict: not expressed; PMID 15184896)
80. Il31 -> Osmr (secreted ligand; curators' verdict: not expressed; PMID 15184896)
81. Il4 -> Cd53 (secreted ligand; curators' verdict: not expressed; PMID 7963560)
82. Il4 -> Il13ra1 (secreted ligand; curators' verdict: not expressed)
83. Il4 -> Il13ra2 (secreted ligand; curators' verdict: not expressed; PMID 9130652)
84. Il4 -> Il2rg (secreted ligand; curators' verdict: not expressed)
85. Il4 -> Il4ra (secreted ligand; curators' verdict: not expressed)
86. Il5 -> Csf2rb2 (secreted ligand; curators' verdict: not expressed; PMID 11748263)
87. Il5 -> Il5ra (secreted ligand; curators' verdict: not expressed; PMID 11748263, 1732409, 7721873, 10880230)
88. Il9 -> Il2rg (secreted ligand; curators' verdict: not expressed; PMID 9535918)
89. Il9 -> Il9r (secreted ligand; curators' verdict: not expressed)

Ligand-side genes: Il10 (Interleukin-10); Il11 (Interleukin-11); Il12a (Interleukin-12 subunit alpha); Il12b (Interleukin-12 subunit beta); Il13 (Interleukin-13); Il15 (Interleukin-15); Il16 (Pro-interleukin-16); Il17a (Interleukin-17A); Il17b (Interleukin-17B); Il17f (Interleukin-17F); Il18 (Interleukin-18); Il19 (Interleukin-19); Il1a (Interleukin-1 alpha); Il1b (Interleukin-1 beta); Il1f10 (Interleukin-1 family member 10); Il1rn (Interleukin-1 receptor antagonist protein); Il2 (Interleukin-2); Il20 (Interleukin-20); Il21 (Interleukin-21); Il22 (Interleukin-22); Il23a (Interleukin-23 subunit alpha); Il24 (Interleukin-24); Il25 (Interleukin-25); Il27 (Interleukin-27 subunit alpha); Il2ra (Interleukin-2 receptor subunit alpha); Il2rg (Cytokine receptor common subunit gamma); Il3 (Interleukin-3); Il31 (Interleukin-31); Il33 (Interleukin-33); Il34 (Interleukin-34); Il4 (Interleukin-4); Il5 (Interleukin-5); Il6 (Interleukin-6); Il7 (Interleukin-7); Il9 (Interleukin-9)
Receptor genes: Adrb2 (Beta-2 adrenergic receptor); Cd28 (T-cell-specific surface glycoprotein CD28); Cd4 (T-cell surface glycoprotein CD4); Cd53 (Leukocyte surface antigen CD53); Csf1r (Macrophage colony-stimulating factor 1 receptor); Csf2rb2 (Interleukin-3 receptor class 2 subunit beta); Grin2c (Glutamate receptor ionotropic, NMDA 2C); Grin2d (Glutamate receptor ionotropic, NMDA 2D); Icam1 (Intercellular adhesion molecule 1); Il10ra (Interleukin-10 receptor subunit alpha); Il10rb (Interleukin-10 receptor subunit beta); Il11ra1 (Interleukin-11 receptor subunit alpha-1); Il12rb1 (Interleukin-12 receptor subunit beta-1); Il12rb2 (Interleukin-12 receptor subunit beta-2); Il13ra1 (Interleukin-13 receptor subunit alpha-1); Il13ra2 (Interleukin-13 receptor subunit alpha-2); Il15ra (Interleukin-15 receptor subunit alpha); Il17ra (Interleukin-17 receptor A); Il17rb (Interleukin-17 receptor B); Il17rc (Interleukin-17 receptor C); Il18r1 (Interleukin-18 receptor 1); Il18rap (Interleukin-18 receptor accessory protein); Il1r1 (Interleukin-1 receptor type 1); Il1r2 (Interleukin-1 receptor type 2); Il1rap (Interleukin-1 receptor accessory protein); Il1rapl1 (Interleukin-1 receptor accessory protein-like 1); Il1rl1 (Interleukin-1 receptor-like 1); Il1rl2 (Interleukin-1 receptor-like 2); Il20ra (Interleukin-20 receptor subunit alpha); Il20rb; Il21r (Interleukin-21 receptor); Il22ra1 (Interleukin-22 receptor subunit alpha-1); Il22ra2 (Interleukin-22 receptor subunit alpha-2); Il23r (Interleukin-23 receptor); Il27ra (Interleukin-27 receptor subunit alpha); Il2ra (Interleukin-2 receptor subunit alpha); Il2rb (Interleukin-2 receptor subunit beta); Il2rg (Cytokine receptor common subunit gamma); Il31ra (Interleukin-31 receptor subunit alpha); Il3ra (Interleukin-3 receptor subunit alpha); Il4ra; Il5ra (Interleukin-5 receptor subunit alpha); Il6ra (Interleukin-6 receptor subunit alpha); Il6st (Interleukin-6 receptor subunit beta); Il7r (Interleukin-7 receptor subunit alpha); Il9r (Interleukin-9 receptor); Kcna3 (Potassium voltage-gated channel subfamily A member 3); Kcnd1 (A-type voltage-gated potassium channel KCND1); Kcnd2 (A-type voltage-gated potassium channel KCND2); Kcnj10 (ATP-sensitive inward rectifier potassium channel 10); Kcnj15 (ATP-sensitive inward rectifier potassium channel 15); Kcnj4 (Inward rectifier potassium channel 4); Ngfr (Tumor necrosis factor receptor superfamily member 16); Osmr (Oncostatin-M-specific receptor subunit beta)